Curated chemical-gene interactions, Comparative Toxicogenomics Database
Organism: Rattus norvegicus

The compound results in increased expression of protein:
- Aadat, Abcb10, Acsm1, Actg1, Adh1c, Akr1c3, Akr7a3, Aldh1b1, Aldh6a1, Aldh7a1, Aldob, Amacr, Anxa3, Anxa4, Aprt, Arcn1, Atp6v1a, Blvra, Blvrb, Cbs, Cct2, Cct5, Cct6a, Cct8, Cenpe, Ces1d, Cfl2, Cmbl, Col1a1, Cth, Ddah1, Decr1, Dhrs4, Eef1a1, Eef1d, Eif3h, Erc2, Erp29, Etfa, Etfdh, Fabp1, Fdps, Fgb, Galk1, Gapdh, Gclm, Gda, Gfm1, Gk, Glud1, Gss, Gsta3, Gsta4, Gstp1, Gstt3, Gstz1, Hadha, Hbb-b1, Hdlbp, Hgd, Hmgcs1, Hnrnpk, Hsc70-ps1, Hspa4, Hspa9, Impdh2, Khk, Krt14, Krt18, Krt6a, Lap3, Ldha, Lmna, Mccc2, Ncf1, Ndufv2, Oplah, P4hb, Paics, Pc, Pck1, Pdia6, Pgls, Plec, Pon1, Ppa1, Prdx1, Prdx5, Prpf19, Psmc3, Psme1, Ren, Rffl, Rgn, Rida, Rplp0, Sdhb, Serpina1, Shpk, Smarca5, Spata20, Stap2, Stip1, Styx, Sult1b1, Sult1c2a, Sult1e1, Suox, Tpm3, Tpm4, Tpp1, Trap1, Tst, Ttc21b, Tuba1a, Tuba1c, Txnl1, Ufd1, Uox, Uqcrb, Usp29, Utp6, Vdac2, Ywhae, Ywhag (PMID 19716841)
- Igf1r, Insr, Irs1, Irs2, Map2k1 (PMID 21411721)
- Anxa5, Casp8, Hspd1, Vim (PMID 15816005)
- Mdm2, Rrm2b, Tp73 (PMID 14587038)
- Cdkn1a, Tp53 (PMID 10326863)
- Hk1, Slc2a1 (PMID 7921415)
- Afp (PMID 16965562)
- Akr1b15 (PMID 11565795)
- Fasn (PMID 15543204)

The compound results in decreased expression of protein:
- Acadl, Acads, Acadsb, Acp6, Acsm1, Actb, Actg1, Actn4, Acy1, Adk, Ahcy, Akr7a2, Aldh2, Ass1, Atp5f1a, Atp5f1b, Atp5pd, Bckdha, Comt, Cpq, Dbt, Ddt, Des, Dld, Echs1, Eif4a1, Erp44, Fbp1, Ftl1, G6pd, Gatm, Gck, Gdi2, Ggct, Got1, Grhpr, Grwd1, Hpx, Hsp90b1, Hspa5, Iapp, Idh1, Immt, Inmt, Krt13, Krt7, Krt79, Lyz2, Kng2, Mdh1, Mug1, Myo1d, Nadk2, Nnmt, Oat, Otc, Pah, Park7, Pcca, Pdia4, Pebp1, Prdx2, Prdx4, Prl7d1, Psd2, Rpl36, Sardh, Scly, Sdha, Sod1, Spr, Ston1, Sult1a1, SULT1C1, Tardbp, Tph1, Tpm1, Ttr, Tubb2a, Tubb2b (PMID 19716841)
- Krt14 (PMID 33211169)
- Pygl (PMID 2885971)
- Slc2a2 (PMID 8364915)

The compound results in increased expression of mRNA:
- Abcb1b, Acsm2, Akr7a3, Aldh1a1, Atp2c1, Atp6v1d, Bax, Btg2, Ca2, Casp3, Casp6, Cbr1, Ccnd1, Ccng1, Cd74, Cdkn1a, Ces2c, Cgrrf1, Coro1a, Cxcl10, Cxcl14, Cyba, Cyp2c12, Cyp4f5, Dbp, Dusp1, Egr1, Ezr, Fam162a, Fat1, Gadd45a, Gdf15, Glul, Gmeb2, Gpx2, Gstm5, Gstp1, Hspb1, Id1, Id3, Irf7, Jun, Junb, Lgals3, Lgals3bp, Mcm6, Mdm2, Mgmt, Myc, Nme6, Nr1d1, Nr1d2, Nrcam, Nrg1, Obp1f, Pbsn, Pcp4l1, Pias3, Rcn2, Rhob, RT1-DMa, Serpina7, Sirpa, Slc1a2, Slc5a6, Socs3, Tap1, Tgfb1, Timp1, Tmem120a, Tmsb10, Tyms, UGT1A6 (PMID 19716841)
- Alb, Ambp, Apoh, Gc (PMID 23288050)
- Fasn (PMID 15543204)
- Ppp1r1a (PMID 15010824)

The compound affects the expression of protein:
- Actb, Ak2, Akr1c14, Alb, Aldh1l1, Anxa6, Apoa1, Apoa4, Arg1, Asl, Bhmt, Ca3, Cat, Cps1, DCD, Eef1a2, Eef2, Eno1, Etfb, Ftcd, Gpd1, Haao, Hal, Hmgcs2, Hpd, Hsp90ab1, Hspa8, Hspd1, Krt1, Krt10, Krt5, Krt8, Mat1a, Pdia3, Pdlim1, Pgm1, Pls3, Pygl, Suclg2 (PMID 19716841)

The compound results in decreased expression of mRNA:
- Acsm3, Avpr1a, Dpyd, Gck, Hpd, Il33, Insig1, Nr0b2, Oat, Plcb1, Polg2, Ptprg, Scfd2, Slc4a4, Srd5a1, Stk39, Sult2a1, Sult2a2, Sult2a6 (PMID 19716841)
- Myc (PMID 1859451)
- Tf (PMID 1359698)

The compound affects the expression of mRNA:
- Dcn, Fabp7, Lox, Pcolce (PMID 19716841)

The compound results in decreased methylation of intron:
- Myc (PMID 1859451)

Interactions in context:
- Chloroquine inhibits the reaction [[Diethylnitrosamine co-treated with the compound] results in increased expression of and results in increased phosphorylation of AKT1 protein] (PMID 24990399)
- [Diethylnitrosamine co-treated with the compound] results in increased expression of and results in increased phosphorylation of AKT1 protein (PMID 24990399)
- [Diethylnitrosamine co-treated with the compound] results in increased expression of HIF1A mRNA (PMID 19383236)
- [Diethylnitrosamine co-treated with the compound] results in increased expression of HIF1A protein (PMID 19383236)
- Chloroquine inhibits the reaction [[Diethylnitrosamine co-treated with the compound] results in increased expression of RELA protein] (PMID 24990399)
- [Diethylnitrosamine co-treated with the compound] results in increased expression of RELA protein (PMID 24990399)
- Chloroquine inhibits the reaction [[Diethylnitrosamine co-treated with the compound] results in increased expression of TLR9 protein] (PMID 24990399)
- [Diethylnitrosamine co-treated with the compound] results in increased expression of TLR9 protein (PMID 24990399)
- [Diethylnitrosamine co-treated with the compound] results in increased expression of VEGFA mRNA (PMID 19383236)
- [Diethylnitrosamine co-treated with the compound] results in increased expression of VEGFA protein (PMID 19383236)

Compound: N-nitrosomorpholine (MeSH C002741)
